RHEA:83363: (3S)-hydroxy-(9Z)-eicosenoyl-CoA + NAD(+) = 3-oxo-(9Z)-eicosenoyl-CoA + NADH + H(+)

Participants:
- (3S)-hydroxy-(9Z)-eicosenoyl-CoA [(3S,9Z)-hydroxyicos-9-enoyl-CoA(4−)]: CHEBI:232893; formula C41H68N7O18P3S, charge -4; SMILES CCCCCCCCCC/C=C\CCCCC[C@H](O)CC(=O)SCCNC(=O)CCNC(=O)[C@H](O)C(C)(C)COP(=O)([O-])OP(=O)([O-])OC[C@H]1O[C@@H](n2cnc3c(N)ncnc32)[C@H](O)[C@@H]1OP(=O)([O-])[O-]
- NAD(+) [NAD(1−)]: CHEBI:57540; formula C21H26N7O14P2, charge -1; SMILES NC(=O)c1ccc[n+]([C@@H]2O[C@H](COP(=O)([O-])OP(=O)([O-])OC[C@H]3O[C@@H](n4cnc5c(N)ncnc54)[C@H](O)[C@@H]3O)[C@@H](O)[C@H]2O)c1
- 3-oxo-(9Z)-eicosenoyl-CoA [3-oxo-(9Z)-icos-9-enoyl-CoA(4−)]: CHEBI:232898; formula C41H66N7O18P3S, charge -4; SMILES CCCCCCCCCC/C=C\CCCCCC(=O)CC(=O)SCCNC(=O)CCNC(=O)[C@H](O)C(C)(C)COP(=O)([O-])OP(=O)([O-])OC[C@H]1O[C@@H](n2cnc3c(N)ncnc32)[C@H](O)[C@@H]1OP(=O)([O-])[O-]
- NADH [NADH(2−)]: CHEBI:57945; formula C21H27N7O14P2, charge -2; SMILES NC(=O)C1=CN([C@@H]2O[C@H](COP(=O)([O-])OP(=O)([O-])OC[C@H]3O[C@@H](n4cnc5c(N)ncnc54)[C@H](O)[C@@H]3O)[C@@H](O)[C@H]2O)C=CC1
- H(+) [hydron]: CHEBI:15378; formula H, charge 1; SMILES [H+]
Reaction SMILES (left to right): CCCCCCCCCC/C=C\CCCCC[C@H](O)CC(=O)SCCNC(=O)CCNC(=O)[C@H](O)C(C)(C)COP(=O)([O-])OP(=O)([O-])OC[C@H]1O[C@@H](N2C=NC3=C2N=CN=C3N)[C@H](O)[C@@H]1OP(=O)([O-])[O-].NC(=O)C1=CC=C[N+]([C@@H]2O[C@H](COP(=O)([O-])OP(=O)([O-])OC[C@H]3O[C@@H](N4C=NC5=C4N=CN=C5N)[C@H](O)[C@@H]3O)[C@@H](O)[C@H]2O)=C1>>CCCCCCCCCC/C=C\CCCCCC(=O)CC(=O)SCCNC(=O)CCNC(=O)[C@H](O)C(C)(C)COP(=O)([O-])OP(=O)([O-])OC[C@H]1O[C@@H](N2C=NC3=C2N=CN=C3N)[C@H](O)[C@@H]1OP(=O)([O-])[O-].NC(=O)C1=CN([C@@H]2O[C@H](COP(=O)([O-])OP(=O)([O-])OC[C@H]3O[C@@H](N4C=NC5=C4N=CN=C5N)[C@H](O)[C@@H]3O)[C@@H](O)[C@H]2O)C=CC1.[H+]
Status: preliminary, chemically balanced.
Gene Ontology function: GO:0016509 long-chain (3S)-3-hydroxyacyl-CoA dehydrogenase (NAD+) activity
Comment: Inferred from experimental evidence in parent RHEA:52656.
Specific form of: a long-chain (3S)-3-hydroxy fatty acyl-CoA + NAD(+) = a long-chain 3-oxo-fatty acyl-CoA + NADH + H(+) (RHEA:52656)

Enzymes curated in Swiss-Prot (4 proteins, 4 organisms):
- Homo sapiens (Human): HADHA, Trifunctional enzyme subunit alpha, mitochondrial (P40939; physiological direction left-to-right; curator inference; PMID:1550553, PMID:38372965, PMID:8163672, PMID:8651282)
- Mus musculus (Mouse): Hadha, Trifunctional enzyme subunit alpha, mitochondrial (Q8BMS1; physiological direction left-to-right; by similarity)
- Rattus norvegicus (Rat): Hadha, Trifunctional enzyme subunit alpha, mitochondrial (Q64428; physiological direction left-to-right; by similarity)
- Sus scrofa (Pig): HADHA, Trifunctional enzyme subunit alpha, mitochondrial (Q29554; physiological direction left-to-right; by similarity)

Literature: PMID:26474213
